Candidate Homo sapiens genes, from OCR of the figure and alias matching: MAPK3, MAP2K2, MAPK1, BRAF, MAP2K1, BCL2, NRAS, KRAS, HRAS

Caption: Melanosomes mature through stages 1–4 and are finally transferred to keratinocyes where they release melanin granules. Defects in apoptosis (BCL2), BRAF-mutation activated MAPK/ERK pathway, and ABC-transporter drug efflux pumps contribute to melanoma resistance.
Paper: Melanoma resistance to photodynamic therapy: new insights. Ying-Ying Huang, et al. Biol Chem. ;394(2):239-250. PMC3545031, Figure 2
Pathway figure: Melanoma resistance to photodynamic therapy: new insights
